(R)-Vicianin (cpd01287) in ModelSEED biochemistry

formula C19H25NO10, charge 0, mass 427.0; SMILES N#C[C@H](O[C@@H]1O[C@H](CO[C@@H]2OC[C@H](O)[C@H](O)[C@H]2O)[C@@H](O)[C@H](O)[C@H]1O)c1ccccc1; InChIKey YYYCJNDALLBNEG-GNRUMFBNSA-N

Synonyms: R-vicianin; Vicianin; [mandelonitrile beta-vicianoside (6-O-alpha-L-arabinopyranosyl-beta-D-glucopyranoside)]

KEGG C01870; MetaCyc R-VICIANIN

Formed in:
- Mandelonitrile + Vicianose <=> H2O + (R)-Vicianin (rxn02604, EC 3.2.1.119)
Consumed in:
- H2O + (R)-Vicianin <=> Vicianose + MANDELONITRILE (rxn27441, EC 3.2.1.119)